Text mining of the figure suggests these Homo sapiens genes: RORC, MLST8, SFRP4, PNPLA2, SNRK, CRLF1, CRNKL1, CLQTL1, PPM1A, PPP2CA, CACNB2, PGAP3, CDKN2A

Caption: HXK, SnRK1 and TOR signaling networks in plant growth and development. HXK, SnRK1, and TOR signaling networks regulate plant growth and development. HXK, hexokinase; TOR, target of rapamycin; SnRK1, SNF1-related protein kinases 1; VHA-B1, vacuolar H+-ATPase B1; RPT-5B, 26S regulatory particle of proteasome subunit 5B; CAB2, chlorophyll a/b binding protein 2; SWN, SWINGER, two catalytic subunits of Polycomb Repressive Complex 2; CLF, CURLY LEAF; bHLH, basic helix–loop–helix; IDD8, INDETERMINATE DOMAIN 8; EIN3, ethylene-insensitive protein 3; MYC2, a bHLH transcription factor; WRI1, WRINKLED1; bZIP63, basic leucine zipper 63; ARF19, AUXN RESPONSE FACTOR; LR, lateral root; SLAH3, SLAC1 homolog 3; FLZ6/10, FCS-like zinc finger; JAZ18, a repressor in the jasmonate (JA) signaling pathway; CAIP1, C2-domain ABA insensitive protein 1; ABI1, ABA insensitive protein 1; PP2C, protein phosphatases 2C; T6P, trehalose 6-phosphate; SnAK1/2 and SnRK1 activate kinases 1/2; Maf1, a global repressor of RNA polymerase III (Pol III); ATG1/13, autophagy-related 1/13 kinase complex; PYL, a receptor of ABA; SnRK2, SNF1-related protein kinases 2; OE, overexpression; AZD8055, an inhibitor of TOR; THADA, thyroid adenoma associated; RNAi, RNA interference; SA, salicylic acid; P, phosphorylation; Glc, glucose; ABA, abscisic, acid; NLP7, NIN-LIKE PROTEIN 7; HOS1, High Expression of Osmotically Responsive Genes 1
Paper: The critical roles of three sugar-related proteins (HXK, SnRK1, TOR) in regulating plant growth and stress responses. Guangshuo Li, et al. Hortic Res. 2024 Jun;11(6). PMC11165164, F4
Pathway figure: HXK, SnRK1 and TOR signaling networks in plant growth and development
